POFUT1: pathway-derived functional interactions
Reactome functional interaction network. Organism: Homo sapiens.

POFUT1 acts on [catalysis] NOTCH1, NOTCH2, NOTCH3, NOTCH4.